SynGO synapse annotation of Ppp2r1b
Organism: Mus musculus
Type: Gene Ontology causal activity model
Rationale: The authors used synaptosomes derived from vGlut-Venus knockin mice to enrich for glutamatergic presynaptic terminals. Mass spectrometry was performed to detect protein content, which identified PPP2R1B. Although this method favors the detection of presynaptic proteins, postsynaptic or extrasynaptic localization of PPR2R1B cannot be excluded with this method.. Experimental description: Our S-synaptosome preparation was adapted from two previously published protocols (Hebb & Whittaker, 1958; Huttner et al, 1983). Briefly, forebrains of one or two mice were homogenized in 4 ml of ice-cold homogenization buffer (0.32 M Sucrose, 4 mM HEPES pH 7.4, 1 μM PMSF, 1 μg/ml Aprotinin, 1 μg/ml Leupeptin) using a 5-ml glass-Teflon homogenizer with 12 gentle strokes. 31/8/2017 Pim - Protein found under names: protein phosphatase 2 (formerly 2A), regulatory subunit A (PR 65), beta isoform isoform a
Gene products: Ppp2r1b

Annotated activities:
1. activity of Ppp2r1b [PMID 24413018]
   occurs in: synapse (part of glutamatergic synapse (part of forebrain)) [PMID 24413018]